Organism: Burkholderia cenocepacia (strain ATCC BAA-245 / DSM 16553 / LMG 16656 / NCTC 13227 / J2315 / CF5610) (Burkholderia cepacia (strain J2315))

Sub-pathway: L-leucine from 3-methyl-2-oxobutanoate
Step 1 of 4: 2-isopropylmalate synthase, gene leuA (BceJ2315_23140), UniProt B4E5N2, EC 2.3.3.13
  3-methyl-2-oxobutanoate + acetyl-CoA + H2O = (2S)-2-isopropylmalate + CoA + H(+) [RHEA:21524]
  Cofactors: Mn(2+)
  Location: Cytoplasm
  Function: Catalyzes the condensation of the acetyl group of acetyl-CoA with 3-methyl-2-oxobutanoate (2-ketoisovalerate) to form 3-carboxy-3-hydroxy-4-methylpentanoate (2-isopropylmalate).
  Evidence for the pathway: by sequence model

Pathway: L-leucine biosynthesis (amino-acid biosynthesis) in Burkholderia cenocepacia (strain ATCC BAA-245 / DSM 16553 / LMG 16656 / NCTC 13227 / J2315 / CF5610) (Burkholderia cepacia (strain J2315)).
